A compound

Properties:
- Formula: C6H5N3O4
- Exact mass: 183.0280
- Mol weight: 183.12

The compound described above: 2,4-Dinitroaniline
KEGG compound C14713
Also called: 1-Amino-2,4-dinitrobenzene

Cross-references:
- CAS: 97-02-9
- PubChem: 17395712
- ChEBI: 34242
- PDB-CCD: V7U[PDBj]
- NIKKAJI: J3.975F
